Taurine and hypotaurine metabolism in Corynebacterium striatum
Subsystem of iCstr1115FB23 (BioModels MODEL2304270002), a genome-scale metabolic model of Corynebacterium striatum. It holds 2 reactions and 3 genes.

1. Acetate kinase, EC 2.7.2.1, 2.7.2.15
   Acetate + ATP ⇌ Acetyl phosphate + ADP  (default)
   Genes: purT or I6I72_RS09055
   Rhea 11352, 11353; KEGG R00315; MetaNetX MNXR95269

2. Phosphotransacetylase, EC 2.3.1.8
   Acetyl-CoA + Phosphate ⇌ Acetyl phosphate + CoA  (default)
   Genes: pta
   Rhea 19521, 19522; KEGG R00230; MetaNetX MNXR103319